MNXR192909: reaction in the MetaNetX namespace

Reaction: feruloyl diketide (MNXM1132197) + 5 H(+) (MNXM1) + CoA (MNXM727276) = Feruloyl-diketide-CoA (MNXM735433) + H2O (WATER)
Mass and charge balanced.
Compounds:
- feruloyl diketide (MNXM1132197; metacycM:CPD-22759), C12H11O5, charge -1, SMILES COC1=C(O)C=CC(/C=C/C(=O)CC(=O)[O-])=C1
- H(+) (MNXM1; mnx:PROTON), H, charge 1, SMILES [H+]
- CoA (MNXM727276; chebi:57287), C21H32N7O16P3S, charge -4, SMILES CC(C)(COP(=O)([O-])OP(=O)([O-])OC[C@H]1O[C@@H](N2C=NC3=C2N=CN=C3N)[C@H](O)[C@@H]1OP(=O)([O-])[O-])[C@@H](O)C(=O)NCCC(=O)NCCS
- Feruloyl-diketide-CoA (MNXM735433; keggC:C17741), C33H46N7O20P3S, charge 0, SMILES COC1=CC(/C=C/C(=O)CC(=O)SCCNC(=O)CCNC(=O)[C@H](O)C(C)(C)COP(=O)(O)OP(=O)(O)OC[C@H]2O[C@@H](N3C=NC4=C3N=CN=C4N)[C@H](O)[C@@H]2OP(=O)(O)O)=CC=C1O
- H2O (WATER; mnx:WATER), H2O, charge 0, SMILES [H]O[H]

The same reaction in each source database:
- MetaCyc RXN-21154: feruloylacetyl-CoA + H2O => feruloyl diketide + coenzyme A + H+
